Autoinducer 2 kinase LsrK (lsrK, b1511, UniProt P77432)

Organism: Escherichia coli K-12 MG1655
EC: 2.7.1.189
General function: single-species biofilm formation
Specific function: Catalyzes the phosphorylation of autoinducer 2 (AI-2) to phospho-AI-2, which subsequently inactivates the transcriptional regulator LsrR and leads to the transcription of the lsr operon. Phosphorylates the ring-open form of 4,5-dihydroxy-2,3-pentanedione (DPD), which is the precursor to all AI-2 signaling molecules, at the C5 position (By similarity). Required for the regulation of the lsr operon and many other genes.

Reactions
(2R,4S)-2-methyl-2,3,3,4-tetrahydroxytetrahydrofuran + Adenosine triphosphate + (2R,4S)-2-Methyl-2,3,3,4-tetrahydroxytetrahydrofuran => Adenosine diphosphate + Hydrogen ion + (4S)-4-hydroxy-2,3-pentanedione 5-phosphate + ADP

Metabolites
(2R,4S)-2-Methyl-2,3,3,4-tetrahydroxytetrahydrofuran; (4S)-4-hydroxy-2,3-pentanedione 5-phosphate; Adenosine triphosphate; ADP; Hydrogen ion

Gene Ontology
Function: autoinducer-2 kinase activity; carbohydrate metabolic process; cytoplasm; phosphorylation; phosphotransferase activity, alcohol group as acceptor; quorum sensing; single-species biofilm formation